Paper: PMC9694788
Pathway figure: Novel PEPPSI-Type NHC Pd(II) Metallosurfactants on the Base of 1H-Imidazole-4,5-dicarboxylic Acid: Synthesis and Catalysis in Water–Organic Media
